Curated chemical-gene interactions, Comparative Toxicogenomics Database
Organism: Musca domestica

Interactions in context:
- PARA gene mutant form results in decreased susceptibility to the compound (PMID 29183579)

Compound: cyfluthrin (MeSH C052570)
